# KMT5A (lysine methyltransferase 5A)

Organism: Homo sapiens
Source: PhosphoSitePlus regulatory sites

Modified sites with a known effect (4):
- S100 phosphorylation: SKIYSYMsPNKCSGM | function: protein stabilization; ubiquitination; intracellular localization | process: cell cycle regulation | note: phosphorylation of this site results in the removal of SETD8 from mitotic chromosomes;  inhibits SETD8 ubiquitination | PMID 20966048
- K151 sumoylation: NAVRSAMkSEEQKIK | process: transcription, inhibited | PMID 21829513
- K162 acetylation: QKIKDARkGPLVPFP | function: protein stabilization; enzymatic activity, induced | process: cell cycle regulation; chromatin organization, altered | PMID 23468428
- K172 sumoylation: LVPFPNQkSEAAEPP | process: transcription, inhibited | PMID 21829513

Protein type: Amino Acid Metabolism - lysine degradation; EC 2.1.1.43; METHYLTRANSFERASE; Methyltransferase; Methyltransferase, protein lysine
UniProt: Q9NQR1
